iYS1720: Lipopolysaccharide Biosynthesis / Recycling
Organism: Salmonella pan-reactome
93 reactions and 47 genes.

- Inner core oligosaccharide lipid A (E coli) + UDPglucose => Glucosyl-inner core oligosaccharide lipid A + H+ + UDP in the cytosol. Glucosyltransferase I (LPS core synthesis), encoded by RfaG [STM3722].
- Glucosyl-inner core oligosaccharide lipid A + UDPglucose => Galactosyl-glucosyl-inner core oligosaccharide lipid A + H+ + UDP in the cytosol. Galactosyltransferase I (LPS core synthesis), encoded by RfaB [STM3719].
- Galactosyl-glucosyl-inner core oligosaccharide lipid A + UDPglucose => Glucosyl-galactosyl-glucosyl-inner core oligosaccharide lipid A + H+ + UDP in the cytosol. Glucosyltransferase II (LPS core synthesis), encoded by RfaI [STM3718].
- Glucosyl-galactosyl-glucosyl-inner core oligosaccharide lipid A + UDPglucose => Glucosyl-glucosyl-galactosyl-glucosyl-inner core oligosaccharide lipid A + H+ + UDP in the cytosol. Glucosyltransferase III (LPS core synthesis), encoded by RfaJ [STM3717].
- ADP-L-glycero-D-manno-heptose + Glucosyl-glucosyl-galactosyl-glucosyl-inner core oligosaccharide lipid A => ADP + Core oligosaccharide lipid A + H+ in the cytosol. Heptosyltransferase IV (LPS core synthesis) (EC 2.4.1.56), encoded by RfaK [STM3714].
- ATP [cytosol] + Core oligosaccharide lipid A [cytosol] + H2O [cytosol] => ADP [cytosol] + Core oligosaccharide lipid A [periplasm] + H+ [cytosol] + Phosphate [cytosol]. Core oligosaccharide lipid A transport via ABC system (periplasm), encoded by MsbA [STM0984].
- Core oligosaccharide lipid A [periplasm] => Core oligosaccharide lipid A [extracellular space]. Core oligosaccharide lipid A transport via vector (periplasm to extracellular), no gene assigned.
- Core oligosaccharide lipid A + H+ + Hexadecanoate (n-C16:0) => H2O + Hepta-acylated core oligosaccharide lipid A (E. coli) in the extracellular space. Core oligosaccharide lipid A:hexadecanoate transferase (n-C16:0) (extracellular membrane), encoded by PagP [STM0628].
- Core oligosaccharide lipid A + Undecaprenyl phosphate-4-amino-4-deoxy-L-arabinose => 4-Amino-4-deoxy-L-arabinose modified core oligosaccharide lipid A + Undecaprenyl phosphate in the periplasm. 4-amino-4-deoxy-L-arabinotransferase (LPS lipid A modification, periplasmic face of membrane)), encoded by PqaB [STM2301].
- 4-Amino-4-deoxy-L-arabinose modified core oligosaccharide lipid A [periplasm] => 4-Amino-4-deoxy-L-arabinose modified core oligosaccharide lipid A [extracellular space]. Arabinose modified core oligosaccharide lipid A transport via vector (periplasm to extracellular), no gene assigned.
- Undecaprenyl phosphate [periplasm] => Undecaprenyl phosphate [cytosol]. Undecaprenyl phosphate transport (cytoplasm to periplasm), no gene assigned.
- Undecaprenyl phosphate + Uridine 5''-diphospho-{beta}-4-deoxy-4-formamido-L-arabinose => Undecaprenyl phosphate-4-amino-4-formyl-L-arabinose + UDP in the cytosol. Undecaprenyl phosphate-L-Ara4FN transferase, encoded by PmrF [STM2298].
- H2O + Undecaprenyl phosphate-4-amino-4-formyl-L-arabinose => Formate + Undecaprenyl phosphate-4-amino-4-deoxy-L-arabinose in the cytosol. Undecaprenyl phosphate-L-Ara4FN formylase, no gene assigned.
- Undecaprenyl phosphate-4-amino-4-deoxy-L-arabinose [cytosol] => Undecaprenyl phosphate-4-amino-4-deoxy-L-arabinose [periplasm]. Transport (cytoplasm to periplasm), no gene assigned.
- Undecaprenyl phosphate + UDPgalactose => Undecaprenyl-diphosphate-galactose + UMP in the cytosol. Galactosyltransferase LPS O antigen biosynthesis, encoded by RfbP [STM2082].
- DTDP-L-rhamnose + Undecaprenyl-diphosphate-galactose => DTDP + H+ + Undecaprenyl-diphosphate-galactose-rhamnose in the cytosol. Rhamnosyl transferase LPS O antigen biosynthesis, encoded by RfbN [STM2085].
- GDP-D-mannose + Undecaprenyl-diphosphate-galactose-rhamnose => GDP + H+ + Undecaprenyl-diphosphate-galactose-rhamnose-mannose in the cytosol. Mannosyl transferase LPS O antigen biosynthesis, encoded by RfbU [STM2086].
- CDP-abequose + Undecaprenyl-diphosphate-galactose-rhamnose-mannose => CDP + H+ + Undecaprenyl-diphosphate-galactose-rhamnose-mannose-abequose in the cytosol. Abequosyl transferase LPS O antigen biosynthesis, encoded by RfbV [STM2087].
- Undecaprenyl-diphosphate-galactose-rhamnose-mannose-abequose [cytosol] => Undecaprenyl-diphosphate-galactose-rhamnose-mannose-abequose [periplasm]. Undecaprenyl diphosphate galactose rhamnose mannose abequose flippase cytoplasm to periplasm, encoded by RfbX [STM2088].
- 2 Undecaprenyl-diphosphate-galactose-rhamnose-mannose-abequose => H+ + Undecaprenyl-diphosphate-O-antigene-2x + Undecaprenyl diphosphate in the periplasm. O antigen polymerase 1 periplasm, encoded by Rfc [STM1332].
- Undecaprenyl-diphosphate-O-antigene-2x + Undecaprenyl-diphosphate-galactose-rhamnose-mannose-abequose => H+ + Undecaprenyl-diphosphate-O-antigene-3x + Undecaprenyl diphosphate in the periplasm. O antigen polymerase 2 periplasm, encoded by Rfc [STM1332].
- Undecaprenyl-diphosphate-O-antigene-3x + Undecaprenyl-diphosphate-galactose-rhamnose-mannose-abequose => H+ + Undecaprenyl-diphosphate-O-antigene-4x + Undecaprenyl diphosphate in the periplasm. O antigen polymerase 3 periplasm, encoded by Rfc [STM1332].
- Undecaprenyl-diphosphate-O-antigene-4x + Undecaprenyl-diphosphate-galactose-rhamnose-mannose-abequose => H+ + Undecaprenyl-diphosphate-O-antigene-5x + Undecaprenyl diphosphate in the periplasm. O antigen polymerase 4 periplasm, encoded by Rfc [STM1332].
- Undecaprenyl-diphosphate-O-antigene-5x + Undecaprenyl-diphosphate-galactose-rhamnose-mannose-abequose => H+ + Undecaprenyl-diphosphate-O-antigene-6x + Undecaprenyl diphosphate in the periplasm. O antigen polymerase 5 periplasm, encoded by Rfc [STM1332].
- Undecaprenyl-diphosphate-O-antigene-6x + Undecaprenyl-diphosphate-galactose-rhamnose-mannose-abequose => H+ + Undecaprenyl-diphosphate-O-antigene-7x + Undecaprenyl diphosphate in the periplasm. O antigen polymerase 6 periplasm, encoded by Rfc [STM1332].
- Undecaprenyl-diphosphate-O-antigene-7x + Undecaprenyl-diphosphate-galactose-rhamnose-mannose-abequose => H+ + Undecaprenyl-diphosphate-O-antigene-8x + Undecaprenyl diphosphate in the periplasm. O antigen polymerase 7 periplasm, encoded by Rfc [STM1332].
- Undecaprenyl-diphosphate-O-antigene-8x + Undecaprenyl-diphosphate-galactose-rhamnose-mannose-abequose => H+ + Undecaprenyl-diphosphate-O-antigene-9x + Undecaprenyl diphosphate in the periplasm. O antigen polymerase 8 periplasm, encoded by Rfc [STM1332].
- Undecaprenyl-diphosphate-O-antigene-9x + Undecaprenyl-diphosphate-galactose-rhamnose-mannose-abequose => H+ + Undecaprenyl-diphosphate-O-antigene-10x + Undecaprenyl diphosphate in the periplasm. O antigen polymerase 9 periplasm, encoded by Rfc [STM1332].
- Undecaprenyl-diphosphate-O-antigene-10x + Undecaprenyl-diphosphate-galactose-rhamnose-mannose-abequose => H+ + Undecaprenyl-diphosphate-O-antigene-11x + Undecaprenyl diphosphate in the periplasm. O antigen polymerase 10 periplasm, encoded by Rfc [STM1332].
- Undecaprenyl-diphosphate-O-antigene-11x + Undecaprenyl-diphosphate-galactose-rhamnose-mannose-abequose => H+ + Undecaprenyl-diphosphate-O-antigene-12x + Undecaprenyl diphosphate in the periplasm. O antigen polymerase 11 periplasm, encoded by Rfc [STM1332].
- Undecaprenyl-diphosphate-O-antigene-12x + Undecaprenyl-diphosphate-galactose-rhamnose-mannose-abequose => H+ + Undecaprenyl-diphosphate-O-antigene-13x + Undecaprenyl diphosphate in the periplasm. O antigen polymerase 12 periplasm, encoded by Rfc [STM1332].
- Undecaprenyl-diphosphate-O-antigene-13x + Undecaprenyl-diphosphate-galactose-rhamnose-mannose-abequose => H+ + Undecaprenyl-diphosphate-O-antigene-14x + Undecaprenyl diphosphate in the periplasm. O antigen polymerase 13 periplasm, encoded by Rfc [STM1332].
- Undecaprenyl-diphosphate-O-antigene-14x + Undecaprenyl-diphosphate-galactose-rhamnose-mannose-abequose => H+ + Undecaprenyl-diphosphate-O-antigene-15x + Undecaprenyl diphosphate in the periplasm. O antigen polymerase 14 periplasm, encoded by Rfc [STM1332].
- Undecaprenyl-diphosphate-O-antigene-15x + Undecaprenyl-diphosphate-galactose-rhamnose-mannose-abequose => H+ + Undecaprenyl-diphosphate-O-antigene-16x + Undecaprenyl diphosphate in the periplasm. O antigen polymerase 15 periplasm, encoded by Rfc [STM1332].
- Undecaprenyl-diphosphate-O-antigene-16x + Undecaprenyl-diphosphate-galactose-rhamnose-mannose-abequose => H+ + Undecaprenyl-diphosphate-O-antigene-17x + Undecaprenyl diphosphate in the periplasm. O antigen polymerase 16 periplasm, encoded by Rfc [STM1332].
- Undecaprenyl-diphosphate-O-antigene-17x + Undecaprenyl-diphosphate-galactose-rhamnose-mannose-abequose => H+ + Undecaprenyl-diphosphate-O-antigene-18x + Undecaprenyl diphosphate in the periplasm. O antigen polymerase 17 periplasm, encoded by Rfc [STM1332].
- Undecaprenyl-diphosphate-O-antigene-18x + Undecaprenyl-diphosphate-galactose-rhamnose-mannose-abequose => H+ + Undecaprenyl-diphosphate-O-antigene-19x + Undecaprenyl diphosphate in the periplasm. O antigen polymerase 18 periplasm, encoded by Rfc [STM1332].
- Undecaprenyl-diphosphate-O-antigene-19x + Undecaprenyl-diphosphate-galactose-rhamnose-mannose-abequose => H+ + Undecaprenyl-diphosphate-O-antigene-20x + Undecaprenyl diphosphate in the periplasm. O antigen polymerase 19 periplasm, encoded by Rfc [STM1332].
- Core oligosaccharide lipid A + Undecaprenyl-diphosphate-O-antigene-20x => O-antigen-x20-core-oligosaccharide-lipid-A + H+ + Undecaprenyl diphosphate in the periplasm. O antigen x20 ligase periplasm, encoded by RfaL [STM3713].
- O-antigen-x20-core-oligosaccharide-lipid-A [periplasm] => O-antigen-x20-core-oligosaccharide-lipid-A [extracellular space]. O antigen x20 core oligosaccharide lipid A transport periplasm to extracellular, no gene assigned.
- Core oligosaccharide lipid A + (enterobacterial common antigen)x4 undecaprenyl-diphosphate => (enterobacterial common antigen)x4 core oligosaccharide lipid A + H+ + Undecaprenyl diphosphate in the periplasm. Enterobacterial common antigen (x4) O-antigen ligase (periplasm), encoded by RfaL [STM3713].
- (enterobacterial common antigen)x4 core oligosaccharide lipid A [periplasm] => (enterobacterial common antigen)x4 core oligosaccharide lipid A [extracellular space]. Enterobacterial common antigen (x4) core oligosaccharide lipid A transport (periplasm to extracellular), no gene assigned.
- D-Arabinose 5-phosphate + H2O + Phosphoenolpyruvate => 3-Deoxy-D-manno-octulosonate 8-phosphate + Phosphate in the cytosol. 3-deoxy -D-manno-octulosonic -acid 8-phosphate synthase (EC 2.5.1.55), encoded by KdsA [STM1772].
- H2O + 3-Deoxy-D-manno-octulosonate 8-phosphate => 3-Deoxy-D-manno-2-octulosonate + Phosphate in the cytosol. 3-deoxy-manno-octulosonate-8-phosphatase (EC 3.1.3.45), encoded by YrbI [STM3316].
- CTP + 3-Deoxy-D-manno-2-octulosonate => CMP-3-deoxy-D-manno-octulosonate + Diphosphate in the cytosol. 3-deoxy-manno-octulosonate cytidylyltransferase (EC 2.7.7.38), encoded by KdsB [STM0988].
- CMP-3-deoxy-D-manno-octulosonate + 2,3,2'3'-Tetrakis(beta-hydroxymyristoyl)-D-glucosaminyl-1,6-beta-D-glucosamine 1,4'-bisphosphate => CMP + H+ + KDO-lipid IV(A) in the cytosol. 3-deoxy-D-manno-octulosonic acid transferase (EC 2.4.99.12), encoded by KdtA [STM3724].
- CMP-3-deoxy-D-manno-octulosonate + KDO-lipid IV(A) => CMP + H+ + KDO(2)-lipid IV(A) in the cytosol. 3-deoxy-D-manno-octulosonic acid transferase (EC 2.4.99.13), encoded by KdtA [STM3724].
- Dodecanoyl-ACP (n-C12:0ACP) + KDO(2)-lipid IV(A) => Acyl carrier protein + KDO(2)-lipid IV(A) with laurate in the cytosol. Endotoxin Synthesis (lauroyl transferase) (EC 2.3.1.241), encoded by HtrB [STM1155].
- (R)-3-Hydroxytetradecanoyl-[acyl-carrier protein] + UDP-N-acetyl-D-glucosamine <=> Acyl carrier protein + UDP-3-O-(3-hydroxytetradecanoyl)-N-acetylglucosamine in the cytosol. UDP-N-acetylglucosamine acyltransferase (EC 2.3.1.129), encoded by AcpP [STM1196] and LpxA [STM0228].
- H2O + UDP-3-O-(3-hydroxytetradecanoyl)-N-acetylglucosamine => Acetate + UDP-3-O-(3-hydroxytetradecanoyl)-D-glucosamine in the cytosol. UDP-3-O-acetylglucosamine deacetylase (EC 3.5.1.108), encoded by LpxC [STM0134].
- (R)-3-Hydroxytetradecanoyl-[acyl-carrier protein] + UDP-3-O-(3-hydroxytetradecanoyl)-D-glucosamine => Acyl carrier protein + H+ + UDP-2,3-bis(3-hydroxytetradecanoyl)glucosamine in the cytosol. UDP-3-O-(3-hydroxymyristoyl)glucosamine acyltransferase (EC 2.3.1.191), encoded by LpxD [STM0226].
- 2,3-Bis(3-hydroxytetradecanoyl)-beta-D-glucosaminyl 1-phosphate + UDP-2,3-bis(3-hydroxytetradecanoyl)glucosamine => H+ + Lipid A Disaccharide + UDP in the cytosol. Lipid A disaccaride synthase (EC 2.4.1.182), encoded by LpxB [STM0229].
- ATP + Lipid A Disaccharide => ADP + H+ + 2,3,2'3'-Tetrakis(beta-hydroxymyristoyl)-D-glucosaminyl-1,6-beta-D-glucosamine 1,4'-bisphosphate in the cytosol. Tetraacyldisaccharide 4'kinase (EC 2.7.1.130), encoded by LpxK [STM0985].
- H2O + UDP-2,3-bis(3-hydroxytetradecanoyl)glucosamine => 2 H+ + 2,3-Bis(3-hydroxytetradecanoyl)-beta-D-glucosaminyl 1-phosphate + UMP in the cytosol. UDP-sugar hydrolase (EC 3.6.1.54), encoded by LpxH [STM0535].
- KDO(2)-lipid IV(A) with laurate + Myristoyl-ACP (n-C14:0ACP) => Acyl carrier protein + KDO(2)-lipid (A) in the cytosol. Endotoxin Synthesis (myristoyl transferase) (EC 2.3.1.243), encoded by MsbB [STM1889].
- ADP-L-glycero-D-manno-heptose + KDO(2)-lipid (A) => ADP + H+ + Heptosyl-kdo2-lipidA in the cytosol. Heptosyltransferase I (LPS core synthesis) (EC 2.4), encoded by RfaC [STM3712].
- ADP-L-glycero-D-manno-heptose + Heptosyl-kdo2-lipidA => ADP + H+ + Heptosyl-heptosyl-kdo2-lipidA in the cytosol. Heptosyltransferase II (LPS core synthesis) (EC 2), encoded by RfaF [STM3711].
- ATP + Heptosyl-heptosyl-kdo2-lipidA => ADP + H+ + Phospho-heptosyl-heptosyl-kdo2-lipidA in the cytosol. LPS heptose kinase I (LPS core synthesis), encoded by RfaP [STM3721].
- ADP-L-glycero-D-manno-heptose + Phospho-heptosyl-heptosyl-kdo2-lipidA => ADP + H+ + Heptosyl-phospho-heptosyl-heptosyl-kdo2-lipidA in the cytosol. Heptosyltransferase III (LPS core synthesis), encoded by RfaQ [STM3723].
- ATP + Heptosyl-phospho-heptosyl-heptosyl-kdo2-lipidA => ADP + H+ + Phospho-heptosyl-phospho-heptosyl-heptosyl-kdo2-lipidA in the cytosol. LPS heptose kinase II (LPS core synthesis), encoded by RfaY [STM3716].
- CMP-3-deoxy-D-manno-octulosonate + Heptosyl-phospho-heptosyl-heptosyl-kdo2-lipidA => CMP + H+ + Inner-core-oligosaccharide-lipid-A-E-coli min in the cytosol. 3 deoxy D manno octulosonic acid transferase III LPS core biosynthesis minimal, encoded by RfaZ [STM3715].
- Inner-core-oligosaccharide-lipid-A-E-coli min + UDPglucose => Glucosyl-inner-core-oligosaccharide-lipid-A min + H+ + UDP in the cytosol. Glucosyltransferase I LPS core synthesis min, encoded by RfaG [STM3722].
- Glucosyl-inner-core-oligosaccharide-lipid-A min + UDPglucose => Galactosyl-glucosyl-inner-core-oligosaccharide-lipid-A min + H+ + UDP in the cytosol. Galactosyltransferase I LPS core synthesis min, encoded by RfaB [STM3719].
- Galactosyl-glucosyl-inner-core-oligosaccharide-lipid-A min + UDPglucose => Glucosyl-galactosyl-glucosyl-inner-core-oligosaccharide-lipid-A min + H+ + UDP in the cytosol. Glucosyltransferase II LPS core synthesis min, encoded by RfaI [STM3718].
- Glucosyl-galactosyl-glucosyl-inner-core-oligosaccharide-lipid-A min + UDPglucose => Glucosyl-glucosyl-galactosyl-glucosyl-inner-core-oligosaccharide-lipid-A min + H+ + UDP in the cytosol. Glucosyltransferase III LPS core synthesis min, encoded by RfaJ [STM3717].
- ADP-L-glycero-D-manno-heptose + Glucosyl-glucosyl-galactosyl-glucosyl-inner-core-oligosaccharide-lipid-A min => ADP + Core-oligosaccharide-lipid-A min + H+ in the cytosol. Heptosyltransferase IV LPS core synthesis min, encoded by RfaK [STM3714].
- ATP [cytosol] + Core-oligosaccharide-lipid-A min [cytosol] + H2O [cytosol] => ADP [cytosol] + Core-oligosaccharide-lipid-A min [periplasm] + H+ [cytosol] + Phosphate [cytosol]. Core oligosaccharide lipid A transport via ABC system periplasm min, encoded by MsbA [STM0984].
- Core-oligosaccharide-lipid-A min + (enterobacterial common antigen)x4 undecaprenyl-diphosphate => Enterobacterial-common-antigen-x4-minimal core-oligosaccharide-lipid-A + H+ + Undecaprenyl diphosphate in the periplasm. Enterobacterial common antigen x4 minimal O antigen ligase periplasm, encoded by RfaL [STM3713].
- Enterobacterial-common-antigen-x4-minimal core-oligosaccharide-lipid-A [periplasm] => Enterobacterial-common-antigen-x4-minimal core-oligosaccharide-lipid-A [extracellular space]. Enterobacterial common antigen x4 minimal core oligosaccharide lipid A transport periplasm to extracellular, no gene assigned.
- Core-oligosaccharide-lipid-A min [periplasm] => Core-oligosaccharide-lipid-A min [extracellular space]. Core oligosaccharide lipid A transport via vector periplasm to extracellular min, no gene assigned.
- ATP [cytosol] + H2O [cytosol] + KDO(2)-lipid (A) [cytosol] => ADP [cytosol] + H+ [cytosol] + KDO(2)-lipid (A) [periplasm] + Phosphate [cytosol]. Lipid A transport via ABC system (periplasm), encoded by MsbA [STM0984].
- KDO(2)-lipid (A) [periplasm] => KDO(2)-lipid (A) [extracellular space]. Lipid A transport via vector (periplasm to extracellular), no gene assigned.
- H+ + Hexadecanoate (n-C16:0) + KDO(2)-lipid (A) => H2O + Hepta-acylated KDO(2)-lipid (A) in the extracellular space. Lipid A:hexadecanoate transferase (n-C16:0) (extracellular membrane), encoded by PagP [STM0628].
- KDO(2)-lipid (A) + Phosphatidylethanolamine (dihexadec-9enoyl, n-C16:1) => 1,2-Diacyl-sn-glycerol (dihexadec-9-enoyl, n-C16:1) + Phosphoethanolamine KDO(2)-lipid (A) in the periplasm. Phosphoethanolamine transferase (c-C16:1), encoded by YhjW [STM3635].
- Phosphoethanolamine KDO(2)-lipid (A) [periplasm] => Phosphoethanolamine KDO(2)-lipid (A) [extracellular space]. Phosphoethanolamine lipid A transport via vector (periplasm to extracellular), no gene assigned.
- KDO(2)-lipid (A) + Phosphatidylethanolamine (dioctadec-11-enoyl, n-C18:1) => 1,2-Diacyl-sn-glycerol (dioctadec-11-enoyl, n-C18:1) + Phosphoethanolamine KDO(2)-lipid (A) in the periplasm. Phosphoethanolamine transferase (c-C16:1), encoded by YhjW [STM3635].
- Cis-hexadec-9-enoyl-[acyl-carrier protein] (n-C16:1) + KDO(2)-lipid IV(A) => Acyl carrier protein + KDO(2)-lipid IV(A) with palmitoleoyl in the cytosol. Endotoxin Synthesis (palmitoleoyl ACP), encoded by Ddg [STM2401].
- KDO(2)-lipid IV(A) with palmitoleoyl + Myristoyl-ACP (n-C14:0ACP) => Acyl carrier protein + Cold adapted KDO(2)-lipid (A) in the cytosol. Endotoxin Synthesis (myristoyl transferase), encoded by MsbB [STM1889].
- ATP [cytosol] + H2O [cytosol] + Cold adapted KDO(2)-lipid (A) [cytosol] => ADP [cytosol] + H+ [cytosol] + Cold adapted KDO(2)-lipid (A) [periplasm] + Phosphate [cytosol]. Lipid (cold) A transport via ABC system (periplasm), encoded by MsbA [STM0984].
- Cold adapted KDO(2)-lipid (A) [periplasm] => Cold adapted KDO(2)-lipid (A) [extracellular space]. Cold lipid A transport via vector (periplasm to extracellular), no gene assigned.
- Sedoheptulose 7-phosphate => D-Glycero-D-manno-heptose 7-phosphate in the cytosol. Sedoheptulose 7-phosphate isomerase (EC 5.3.1.28), encoded by GhmA [STM0310].
- ATP + D-Glycero-D-manno-heptose 7-phosphate => ADP + D-Glycero-D-manno-heptose 1,7-bisphosphate + H+ in the cytosol. D-glycero-D-manno-heptose 7-phosphate kinase, encoded by RfaE [STM3200].
- D-Glycero-D-manno-heptose 1,7-bisphosphate + H2O => D-Glycero-D-manno-heptose 1-phosphate + Phosphate in the cytosol. D-glycero-D-manno-heptose 1,7-bisphosphate phosphatase, encoded by YaeD [STM0248].
- ATP + D-Glycero-D-manno-heptose 1-phosphate + H+ => ADP-D-glycero-D-manno-heptose + Diphosphate in the cytosol. D-glycero-D-manno-hepose 1-phosphate adenyltransferase (EC 2.7.7.70), encoded by RfaE [STM3200].
- ADP-D-glycero-D-manno-heptose => ADP-L-glycero-D-manno-heptose in the cytosol. ADP-D-glycero-D-manno-heptose epimerase (EC 5.1.3.20), encoded by RfaD [STM3710].
- Nicotinamide adenine dinucleotide + UDP-D-glucuronate => CO2 + Nicotinamide adenine dinucleotide - reduced + UDP-4-keto-pyranose in the cytosol. UDP-glucuronate C-4'' decarboxylase (EC 1.1.1.305), encoded by YfbG [STM2299].
- L-Glutamate + UDP-4-keto-pyranose <=> 2-Oxoglutarate + Uridine 5''-diphospho-{beta}-4-deoxy-4-amino-L-arabinose in the cytosol. UDP-4''-ketopentose:UDP-4-amino-4-deoxy-L-arabinose aminotransferase (EC 2.6.1.87), encoded by YfbE [STM2297].
- 10-Formyltetrahydrofolate + Uridine 5''-diphospho-{beta}-4-deoxy-4-amino-L-arabinose => H+ + 5,6,7,8-Tetrahydrofolate + Uridine 5''-diphospho-{beta}-4-deoxy-4-formamido-L-arabinose in the cytosol. UDP-L-Ara4N formyltransferase (EC 2.1.2.13), encoded by YfbG [STM2299].
- DTDP-4-acetamido-4,6-dideoxy-D-galactose + Undecaprenyl-diphospho-N-acetylglucosamine-N-acetylmannosaminuronate => DTDP + H+ + Undecaprenyl-diphospho N-acetylglucosamine-N-acetylmannosaminuronate-N-acetamido-4,6-dideoxy-D-galactose in the cytosol. DTDP-N-4-acetamido-4,6-dideoxy-D-galactose transferase (EC 2.4.1.325), encoded by None [STM3927].
- Undecaprenyl-diphospho N-acetylglucosamine-N-acetylmannosaminuronate-N-acetamido-4,6-dideoxy-D-galactose [cytosol] => Undecaprenyl-diphospho N-acetylglucosamine-N-acetylmannosaminuronate-N-acetamido-4,6-dideoxy-D-galactose [periplasm]. Enterobacterial common antigen transferase (flippase, cytoplasm to periplasm), encoded by WzxE [STM3926].
- 2 Undecaprenyl-diphospho N-acetylglucosamine-N-acetylmannosaminuronate-N-acetamido-4,6-dideoxy-D-galactose => (enterobacterial common antigen)x2 undecaprenyl-diphosphate + H+ + Undecaprenyl diphosphate in the periplasm. Enterobacterial common antigen polymerase (periplasm), encoded by WecF [STM3928] and WzzE [STM3919].
- (enterobacterial common antigen)x2 undecaprenyl-diphosphate + Undecaprenyl-diphospho N-acetylglucosamine-N-acetylmannosaminuronate-N-acetamido-4,6-dideoxy-D-galactose => (enterobacterial common antigen)x3 undecaprenyl-diphosphate + H+ + Undecaprenyl diphosphate in the periplasm. Enterobacterial common antigen polymerase (periplasm), encoded by WecF [STM3928] and WzzE [STM3919].
- (enterobacterial common antigen)x3 undecaprenyl-diphosphate + Undecaprenyl-diphospho N-acetylglucosamine-N-acetylmannosaminuronate-N-acetamido-4,6-dideoxy-D-galactose => (enterobacterial common antigen)x4 undecaprenyl-diphosphate + H+ + Undecaprenyl diphosphate in the periplasm. Enterobacterial common antigen polymerase (periplasm), encoded by WecF [STM3928] and WzzE [STM3919].

Genes: MsbA, RfaB, RfaG, RfaI, RfaJ, RfaE, YaeD, RfaP, RfaY, RfaC, RfaF, RfaQ, RfaK, KdsB, YrbI, KdsA, PqaB, LpxB, KdtA, YhjW, GhmA, LpxK, LpxD, AcpP, LpxA, YfbG, YfbE, LpxC, PmrF, LpxH, RfaL, RfbX, RfbP, RfbN, RfbU, RfbV, Rfc, PagP, None, RfaZ, RfaD, WecF, WzzE, WzxE, HtrB, MsbB, Ddg